Autonomic Regulation of T-lymphocytes: Implications in Cardiovascular Disease
Autonomic Regulation of T-lymphocytes: Implications in Cardiovascular Disease. SK Elkhatib, et al. Pharmacol Res. ;146:104293-104293. PMC6679768, F1

The catecholamines (dopamine, norepinephrine, and epinephrine) all originate from the amino acid tyrosine. Classically, dopamine β-hydroxylase is membrane-bound, which is indicated with a circle.
